Curated chemical-gene interactions, Comparative Toxicogenomics Database
Organism: Mus musculus

The compound results in increased secretion of protein:
- Gcg, Ins1 (PMID 1378463)

The compound results in increased expression of mRNA:
- Srebf1 (PMID 10913129)

The compound results in decreased expression of protein:
- Tnf (PMID 21778228)

Interactions in context:
- Glyburide inhibits the reaction [[Oligomycins co-treated with the compound] results in increased activity of [KCNJ11 protein binds to ABCC9 protein]] (PMID 28842488)
- [Oligomycins co-treated with the compound] results in increased activity of [KCNJ11 protein binds to ABCC9 protein] (PMID 28842488)
- BCL2L1 protein results in decreased susceptibility to the compound (PMID 10679475)
- the compound promotes the reaction [Metformin inhibits the reaction [Arsenic Trioxide results in increased expression of CASP3 protein modified form]] (PMID 29095437)
- CHRM3 protein affects the susceptibility to the compound (PMID 14724830)
- [INS1 protein co-treated with CUL7 mutant form] results in increased uptake of the compound (PMID 24219910)
- the compound affects the reaction [protosappanin A affects the reaction [MYH6 protein modified form affects the secretion of [IL12A protein binds to EBI3 protein]]] (PMID 31078745)
- Capsaicin inhibits the reaction [the compound results in increased secretion of GCG protein] (PMID 1378463)
- the compound affects the reaction [protosappanin A affects the reaction [MYH6 protein modified form affects the secretion of IL10 protein]] (PMID 31078745)
- the compound inhibits the reaction [bisphenol F results in increased secretion of IL1B protein] (PMID 34147605)
- the compound affects the reaction [protosappanin A affects the reaction [MYH6 protein modified form affects the secretion of IL6 protein]] (PMID 31078745)
- the compound inhibits the reaction [bisphenol F results in increased secretion of IL6 protein] (PMID 34147605)
- METRNL protein inhibits the reaction [INS protein results in increased uptake of the compound] (PMID 30213948)
- PPARA protein promotes the reaction [GW 7647 promotes the reaction [INS protein results in increased uptake of the compound]] (PMID 21324916)
- acetylaminophenylarsine oxide inhibits the reaction [INS1 protein results in increased transport of the compound] (PMID 2202293)
- Apigenin inhibits the reaction [INS1 protein results in increased uptake of the compound] (PMID 18591783)
- Dimercaprol inhibits the reaction [oxophenylarsine inhibits the reaction [INS1 protein results in increased transport of the compound]] (PMID 2202293)
- Dimercaprol inhibits the reaction [oxophenylarsine inhibits the reaction [INS1 protein results in increased uptake of the compound]] (PMID 3882699)
- Dimercaprol inhibits the reaction [p-aminophenylarsine oxide inhibits the reaction [INS1 protein results in increased transport of the compound]] (PMID 2202293)
- dorsomorphin inhibits the reaction [Quercetin inhibits the reaction [INS1 protein results in increased uptake of the compound]] (PMID 26627467)
- epigallocatechin gallate inhibits the reaction [INS1 protein results in increased uptake of the compound] (PMID 18591783)
- fisetin inhibits the reaction [INS1 protein results in increased uptake of the compound] (PMID 18591783)
- Genistein inhibits the reaction [INS1 protein results in increased uptake of the compound] (PMID 18591783)
- Genistein inhibits the reaction [Raffinose promotes the reaction [INS1 protein results in increased uptake of the compound]] (PMID 29458019)
- INS1 protein affects the transport of the compound (PMID 1536656)
- INS1 protein results in increased transport of the compound (PMID 2202293)
- INS1 protein results in increased uptake of the compound (PMID 14511371, 18591783, 1918056)
- INS1 results in increased uptake of the compound (PMID 2877896)
- kaempferol inhibits the reaction [INS1 protein results in increased uptake of the compound] (PMID 18591783)
- Luteolin inhibits the reaction [INS1 protein results in increased uptake of the compound] (PMID 18591783)
- oxophenylarsine inhibits the reaction [INS1 protein results in increased transport of the compound] (PMID 2202293)
- oxophenylarsine inhibits the reaction [INS1 protein results in increased uptake of the compound] (PMID 3882699)
- p-aminophenylarsine oxide inhibits the reaction [INS1 protein results in increased transport of the compound] (PMID 2202293)
- Quercetin inhibits the reaction [INS1 protein results in increased uptake of the compound] (PMID 18591783, 24343960, 26627467)
- Quercetin inhibits the reaction [TNF protein inhibits the reaction [INS1 protein results in increased uptake of the compound]] (PMID 23439570)
- Raffinose promotes the reaction [INS1 protein results in increased uptake of the compound] (PMID 29458019)
- Ro 31-8220 inhibits the reaction [INS1 protein results in increased uptake of the compound] (PMID 14511371)
- Silybin inhibits the reaction [INS1 protein results in increased uptake of the compound] (PMID 18591783)
- theaflavin inhibits the reaction [INS1 protein results in increased uptake of the compound] (PMID 18591783)
- TNF protein inhibits the reaction [INS1 protein results in increased uptake of the compound] (PMID 23439570)
- tyrphostin 25 inhibits the reaction [INS1 protein results in increased uptake of the compound] (PMID 14511371)
- Wortmannin inhibits the reaction [Raffinose promotes the reaction [INS1 protein results in increased uptake of the compound]] (PMID 29458019)
- the compound promotes the reaction [Metformin inhibits the reaction [Arsenic Trioxide results in increased expression of PARP1 protein modified form]] (PMID 29095437)
- PPARG gene polymorphism results in increased uptake of the compound (PMID 18083318)
- PPARG protein affects the uptake of the compound (PMID 18083318)
- PPP3CA protein results in decreased susceptibility to the compound (PMID 10679475)
- [arsenite affects the localization of SLC2A1 protein] which results in increased uptake of the compound (PMID 14511371)
- 2-chloro-5-nitrobenzanilide inhibits the reaction [mangiferin promotes the reaction [SLC2A4 protein results in increased uptake of the compound]] (PMID 19477051)
- [arsenite affects the localization of SLC2A4 protein] which results in increased uptake of the compound (PMID 14511371)
- mangiferin promotes the reaction [SLC2A4 protein results in increased uptake of the compound] (PMID 19477051)
- Plant Extracts promotes the reaction [SLC2A4 protein results in increased uptake of the compound] (PMID 19477051)
- SLC2A4 protein results in increased uptake of the compound (PMID 19477051)
- SLC2A8 protein results in increased uptake of the compound (PMID 23396969)
- the compound inhibits the reaction [bisphenol F results in increased secretion of TNF protein] (PMID 34147605)

Effects on cell and tissue processes:
- the compound affects ATP metabolic process, in Pulmonary Alveoli, Macrophages, Cells, Cultured (PMID 34170461)
- [the compound affects ATP metabolic process] which results in decreased abundance of Adenosine Triphosphate, in Pulmonary Alveoli, Macrophages, Cells, Cultured (PMID 34170461)
- the compound promotes the reaction [tetrathiomolybdate results in decreased cell population proliferation], in Pancreas, Islets of Langerhans, Cell Line, Tumor (PMID 24218578)
- [nickel chloride co-treated with the compound] results in decreased cell population proliferation, in Brain, Cell Line, Tumor (PMID 24577088)
- [1,1-dimethylbutyl-1-deoxy-Delta(9)-THC results in increased glucose import] which results in increased import of the compound, in Embryo, Mammalian, Neocortex, Neurons (PMID 26976670)
- [1,1-dimethylbutyl-1-deoxy-Delta(9)-THC results in increased glucose import] which results in increased import of the compound, in Embryo, Mammalian, Neocortex, Astrocytes (PMID 26976670)
- 1,3-dihydro-1-(1-((4-(6-phenyl-1H-imidazo(4,5-g)quinoxalin-7-yl)phenyl)methyl)-4-piperidinyl)-2H-benzimidazol-2-one inhibits the reaction [[mono-(2-ethylhexyl)phthalate results in increased glucose import] which results in increased uptake of the compound], in 3T3-L1 Cells, Adipocytes (PMID 31009676)
- [1,3-dihydro-1-(1-((4-(6-phenyl-1H-imidazo(4,5-g)quinoxalin-7-yl)phenyl)methyl)-4-piperidinyl)-2H-benzimidazol-2-one results in decreased glucose import] which results in decreased uptake of the compound, in 3T3-L1 Cells, Adipocytes (PMID 31009676)
- 2-(4-morpholinyl)-8-phenyl-4H-1-benzopyran-4-one inhibits the reaction [[mono-(2-ethylhexyl)phthalate results in increased glucose import] which results in increased uptake of the compound], in 3T3-L1 Cells, Adipocytes (PMID 31009676)
- [2-(4-morpholinyl)-8-phenyl-4H-1-benzopyran-4-one results in decreased glucose import] which results in decreased uptake of the compound, in 3T3-L1 Cells, Adipocytes (PMID 31009676)
- 4-hydroxyisoleucine inhibits the reaction [[TNF protein results in decreased glucose import] which results in decreased uptake of the compound], in Muscle Fibers, Skeletal, Cell Line (PMID 26887316)
- [4-hydroxyisoleucine results in increased glucose import] which results in increased uptake of the compound, in Muscle Fibers, Skeletal, Cell Line (PMID 26887316)
- [[Air Pollutants results in increased abundance of Particulate Matter] which affects glucose import] which results in decreased import of the compound analog, in Adipose Tissue, Brown (PMID 33241196)
- [[Diethylhexyl Phthalate results in decreased susceptibility to INS1 protein] which results in increased glucose import] which results in increased import of the compound, in 3T3-L1 Cells, Adipocytes (PMID 26630026)
- [Diethylhexyl Phthalate results in increased glucose import] which results in increased uptake of the compound, in 3T3-L1 Cells, Adipocytes (PMID 26630026)
- iodopravadoline inhibits the reaction [[1,1-dimethylbutyl-1-deoxy-Delta(9)-THC results in increased glucose import] which results in increased import of the compound], in Embryo, Mammalian, Neocortex, Neurons (PMID 26976670)
- iodopravadoline inhibits the reaction [[1,1-dimethylbutyl-1-deoxy-Delta(9)-THC results in increased glucose import] which results in increased import of the compound], in Embryo, Mammalian, Neocortex, Astrocytes (PMID 26976670)
- iodopravadoline inhibits the reaction [[N-(piperidin-1-yl)-1-(2,4-dichlorophenyl)-1,4-dihydro-6-methylindeno(1,2-c)pyrazole-3-carboxamide results in increased glucose import] which results in increased import of the compound], in Embryo, Mammalian, Neocortex, Neurons (PMID 26976670)
- iodopravadoline inhibits the reaction [[N-(piperidin-1-yl)-1-(2,4-dichlorophenyl)-1,4-dihydro-6-methylindeno(1,2-c)pyrazole-3-carboxamide results in increased glucose import] which results in increased import of the compound], in Embryo, Mammalian, Neocortex, Astrocytes (PMID 26976670)
- [mono-(2-ethylhexyl)phthalate results in increased glucose import] which results in increased uptake of the compound, in 3T3-L1 Cells, Adipocytes (PMID 31009676)
- [N-(piperidin-1-yl)-1-(2,4-dichlorophenyl)-1,4-dihydro-6-methylindeno(1,2-c)pyrazole-3-carboxamide results in increased glucose import] which results in increased import of the compound, in Embryo, Mammalian, Neocortex, Neurons (PMID 26976670)
- [N-(piperidin-1-yl)-1-(2,4-dichlorophenyl)-1,4-dihydro-6-methylindeno(1,2-c)pyrazole-3-carboxamide results in increased glucose import] which results in increased import of the compound, in Embryo, Mammalian, Neocortex, Astrocytes (PMID 26976670)
- PD 161570 inhibits the reaction [[mono-(2-ethylhexyl)phthalate results in increased glucose import] which results in increased import of the compound], in 3T3-L1 Cells, Adipocytes (PMID 31009676)
- [PD 161570 results in decreased glucose import] which results in decreased uptake of the compound, in 3T3-L1 Cells, Adipocytes (PMID 31009676)
- the compound affects the reaction [[protosappanin A co-treated with MYH6 protein modified form] affects glycolytic process], in Spleen, Dendritic Cells (PMID 31078745)
- the compound results in decreased glycolytic process, in Myocytes, Cardiac, Cells, Cultured (PMID 26670611)
- the compound inhibits the reaction [[bisphenol F affects lactate metabolic process] which results in increased abundance of Lactic Acid], in RAW 264.7 Cells, Extracellular Fluid (PMID 34147605)
- the compound inhibits the reaction [bisphenol F results in increased macrophage activation], in RAW 264.7 Cells (PMID 34147605)
- the compound results in increased necrotic cell death, in Pulmonary Alveoli, Macrophages, Cells, Cultured (PMID 34170461)
- [oligomycin A co-treated with the compound] results in increased negative regulation of ATP biosynthetic process, in Myocytes, Cardiac, Cell Line (PMID 28942281)
- [[oligomycin A co-treated with the compound] results in increased negative regulation of ATP biosynthetic process] which results in decreased abundance of Adenosine Triphosphate, in Myocytes, Cardiac, Cell Line, Mitochondria (PMID 28942281)
- [[oligomycin A co-treated with the compound] results in increased negative regulation of ATP biosynthetic process] which results in decreased abundance of Adenosine Triphosphate, in Myocytes, Cardiac, Cell Line, Cytosol (PMID 28942281)
- [4-hydroxyisoleucine results in decreased negative regulation of glucose import] which results in increased uptake of the compound, in 3T3-L1 Cells, Adipocytes (PMID 24432687)
- the compound promotes the reaction [Metformin inhibits the reaction [Arsenic Trioxide results in increased positive regulation of apoptotic process]], in Hepatocytes, Cell Line (PMID 29095437)
- [gypenoside LXXV results in increased positive regulation of glucose import] which results in increased uptake of the compound, in Cell Line, Tumor (PMID 35192202)
- PPARG affects the reaction [[gypenoside LXXV results in increased positive regulation of glucose import] which results in increased uptake of the compound], in Cell Line, Tumor (PMID 35192202)
- [Benzoic Acid analog results in increased positive regulation of insulin receptor signaling pathway] which results in increased uptake of the compound, in Muscle Fibers, Skeletal, Cell Line (PMID 24287560)
- [Thiazolidines analog results in increased positive regulation of insulin receptor signaling pathway] which results in increased uptake of the compound, in Muscle Fibers, Skeletal, Cell Line (PMID 24287560)
- the compound promotes the reaction [Metformin inhibits the reaction [Arsenic Trioxide results in increased positive regulation of reactive oxygen species biosynthetic process]], in Hepatocytes, Cell Line (PMID 29095437)
- [Oligomycins co-treated with the compound co-treated with Glucose deficiency] results in increased positive regulation of reactive oxygen species biosynthetic process, in Motor Neurons, Hybrid Cells (PMID 28085149)
- SOD1 protein inhibits the reaction [[Oligomycins co-treated with the compound co-treated with Glucose deficiency] results in increased positive regulation of reactive oxygen species biosynthetic process], in Motor Neurons, Hybrid Cells (PMID 28085149)
- the compound results in decreased P-type sodium:potassium-exchanging transporter activity, in Pulmonary Alveoli, Macrophages, Cells, Cultured (PMID 34170461)

Compound: Deoxyglucose (MeSH D003847)
